HAUS6 (Homo sapiens): relations recorded in Comparative Toxicogenomics Database
Gene-to-gene relations here were derived automatically, often by joining two papers through a shared chemical. They need not mean that one gene acts on the other.

HAUS6 has its expression controlled by NOG [PMID 27188386]; TP53 [PMID 19363521].
HAUS6 has its state changed by AQP7 [PMID 11972053, 32406909]; AQP9 [PMID 11972053, 19341753, 32406909]; AS3MT [PMID 28537708, 32406909]; CTSL [PMID 23968587, 32406909]; GSTO1 [PMID 16930657, 32406909]; OGA; PNP [PMID 12928150, 19248796, 32406909]; SLCO1B1 [PMID 16479312, 32406909].
HAUS6 is affected by 4,4'-sulfonyldiphenol [PMID 31601247]; 5-aza-2'-deoxycytidine [PMID 19363521]; Arsenic Trioxide [PMID 25258189]; FR900359 [PMID 37730182]; N(alpha)-methyl-L-tryptophan [PMID 31054353]; Resveratrol [PMID 23557933]; aflatoxin B1 [PMID 27153756]; aflatoxin M1 [PMID 30928695]; all-trans-retinoic acid [PMID 33167477]; arsenite(3-) [PMID 32406909]; azathioprine [PMID 22623647]; benzo[a]pyrene [PMID 20064835]; benzo[a]pyrene diol epoxide I [PMID 19150397, 26238291]; bortezomib [PMID 20977926]; cadmium atom [PMID 29741670]; caffeine [PMID 35688186]; calcitriol [PMID 21592394]; coumarin [PMID 35688186]; cyclosporin A [PMID 20106945, 21632981]; dicrotophos [PMID 28302478]; dorsomorphin [PMID 27188386]; doxorubicin [PMID 29803840]; enzyme inhibitor [PMID 23301498]; leflunomide [PMID 28988120]; paracetamol [PMID 22230336, 33387578].
HAUS6 is affected by phenylmercury acetate [PMID 26272509, 27188386]; sodium arsenite [PMID 30528433]; testosterone [PMID 21592394]; trichostatin A [PMID 26272509, 27188386]; valproic acid [PMID 23179753, 27188386, 29154799].
HAUS6 is in a complex with G3BP1.